A mathematical model (Trypanosoma brucei)

Compartments: cytosol (size 5.4549) GO:0005829; glycosome (size 0.2451) GO:0020015; default (size 1) GO:0005623

Species
- _2PGA_c: in cytosol; initial 0.1; PubChem 59
- DHAP_c: in cytosol; initial 2.23133; CHEBI:57642
- ATP_g: in glycosome; initial 0.2405; CHEBI:15422
- DHAP_g: in glycosome; initial 8.48313; CHEBI:57642
- ADP_g: in glycosome; initial 1.519; CHEBI:16761
- Glc6P_g: in glycosome; initial 0.5; CHEBI:4170
- ADP_c: in cytosol; initial 1.3165; CHEBI:16761
- _3PGA_c: in cytosol; initial 0.1; CHEBI:17794
- NADPH_c: in cytosol; initial 3.9; CHEBI:16474
- Fru6P_g: in glycosome; initial 0.5; PubChem 444848
- Pi_g: in glycosome; initial 0; fixed; CHEBI:28874
- O2_c: in default; initial 1; fixed; CHEBI:15379
- NADP_c: in cytosol; initial 0.1; CHEBI:18009
- ATP_c: in cytosol; initial 0.3417; CHEBI:15422
- NADP_g: in glycosome; initial 0.1; CHEBI:18009
- _6PG_g: in glycosome; initial 0.0841958; CHEBI:48928
- CO2_c: in cytosol; initial 0; fixed; CHEBI:16526
- Rul5P_c: in cytosol; initial 0.41282; CHEBI:58121
- _6PG_c: in cytosol; initial 0.0841958; CHEBI:48928
- Rul5P_g: in glycosome; initial 0.41282; CHEBI:58121
- Glc6P_c: in cytosol; initial 0.5; CHEBI:4170
- Rib5P_c: in cytosol; initial 0.01; fixed; CHEBI:58273
- _13BPGA_g: in glycosome; initial 0.5; PubChem 683
- Glc_c: in cytosol; initial 0.1; CHEBI:17234
- Rib5P_g: in glycosome; initial 0.01; CHEBI:58273
- Glc_g: in glycosome; initial 0.1; CHEBI:17234
- Glc_e: in default; initial 5; fixed; CHEBI:17234
- NADPH_g: in glycosome; initial 3.9; CHEBI:16474
- Rib_g: in glycosome; initial 0.01; fixed; CHEBI:33942
- Pyr_c: in cytosol; initial 10; CHEBI:15361
- Pyr_e: in default; initial 0; fixed; CHEBI:15361
- NAD_g: in glycosome; initial 2; CHEBI:13389
- Fru16BP_g: in glycosome; initial 10; CHEBI:40595
- GA3P_g: in glycosome; initial 2.5; CHEBI:17138
- Gly_e: in default; initial 0; fixed; CHEBI:17754
- TSH2_c: in cytosol; initial 0.01; CHEBI:35490
- CO2_g: in glycosome; initial 0; fixed; CHEBI:16526
- Gly3P_c: in cytosol; initial 2.76867; CHEBI:14336
- Gly3P_g: in glycosome; initial 10.5169; CHEBI:14336
- _6PGL_c: in cytosol; initial 0.0795278; UniProt Q9GRG6
- TS2_c: in cytosol; initial 0.37; CHEBI:17842
- _6PGL_g: in glycosome; initial 0.0795278; UniProt Q9GRG6
- PEP_c: in cytosol; initial 1; CHEBI:18021
- AMP_g: in glycosome; initial 4.2405; CHEBI:16027
- _3PGA_g: in glycosome; initial 0.1; CHEBI:17794
- AMP_c: in cytosol; initial 2.2418; CHEBI:16027
- NADH_g: in glycosome; initial 2; CHEBI:16908

Reactions
1. TPI_g: DHAP_g <=> GA3P_g
   modifiers: DHAP_g, GA3P_g
   rate = v1sub1prod(TPI_g_Vmax, TPI_g_Keq, DHAP_g, TPI_g_KmDHAP, GA3P_g, TPI_g_KmGA3P)
   with TPI_g_Vmax = 999.3, TPI_g_Keq = 0.046, TPI_g_KmDHAP = 1.2, TPI_g_KmGA3P = 0.25
2. PYK_c: PEP_c + ADP_c <=> Pyr_c + ATP_c
   modifiers: ADP_c, Pyr_c, ATP_c, PEP_c
   rate = PYK_c_Vmax * ADP_c * (1 - Pyr_c * ATP_c / (PYK_c_Keq * PEP_c * ADP_c)) * (PEP_c / (PYK_c_KmPEP * (1 + ADP_c / PYK_c_KiADP + ATP_c / PYK_c_KiATP)))^PYK_c_n / (PYK_c_KmADP * (1 + (PEP_c / (PYK_c_KmPEP * (1 + ADP_c / PYK_c_KiADP + ATP_c / PYK_c_KiATP)))^PYK_c_n + Pyr_c / PYK_c_KmPyr) * (1 + ADP_c / PYK_c_KmADP + ATP_c / PYK_c_KmATP))
   with PYK_c_Vmax = 1020, PYK_c_KmPEP = 0.34, PYK_c_KiATP = 0.57, PYK_c_KiADP = 0.64, PYK_c_n = 2.5, PYK_c_KmADP = 0.114, PYK_c_Keq = 10800, PYK_c_KmPyr = 50, PYK_c_KmATP = 15
3. PFK_g: ATP_g + Fru6P_g <=> Fru16BP_g + ADP_g
   modifiers: Fru6P_g, ATP_g, Fru16BP_g, ADP_g
   rate = PFK_g_Vmax * PFK_g_Ki1 * Fru6P_g * ATP_g * (1 - Fru16BP_g * ADP_g / (PFK_g_Keq * Fru6P_g * ATP_g)) / (PFK_g_KmFru6P * PFK_g_KmATP * (Fru16BP_g + PFK_g_Ki1) * (PFK_g_KsATP / PFK_g_KmATP + Fru6P_g / PFK_g_KmFru6P + ATP_g / PFK_g_KmATP + ADP_g / PFK_g_KmADP + Fru16BP_g * ADP_g / (PFK_g_KmADP * PFK_g_Ki2) + Fru6P_g * ATP_g / (PFK_g_KmFru6P * PFK_g_KmATP)))
   with PFK_g_Vmax = 1708, PFK_g_Ki1 = 15.8, PFK_g_KmFru6P = 0.999, PFK_g_KmATP = 0.0648, PFK_g_Keq = 1035, PFK_g_KsATP = 0.0393, PFK_g_KmADP = 1, PFK_g_Ki2 = 10.7
4. G6PDH_g: Glc6P_g + NADP_g <=> _6PGL_g + NADPH_g
   modifiers: Glc6P_g, NADP_g, _6PGL_g, NADPH_g
   rate = v2sub2prod(G6PDH_g_Vmax, G6PDH_g_Keq, Glc6P_g, G6PDH_g_KmGlc6P, NADP_g, G6PDH_g_KmNADP, _6PGL_g, G6PDH_g_Km6PGL, NADPH_g, G6PDH_g_KmNADPH)
   with G6PDH_g_Vmax = 8.4, G6PDH_g_Keq = 5.02, G6PDH_g_KmGlc6P = 0.058, G6PDH_g_KmNADP = 0.0094, G6PDH_g_Km6PGL = 0.04, G6PDH_g_KmNADPH = 0.0001
5. PGAM_c: _3PGA_c <=> _2PGA_c
   modifiers: _3PGA_c, _2PGA_c
   rate = v1sub1prod(PGAM_c_Vmax, PGAM_c_Keq, _3PGA_c, PGAM_c_Km3PGA, _2PGA_c, PGAM_c_Km2PGA)
   with PGAM_c_Vmax = 225, PGAM_c_Keq = 0.17, PGAM_c_Km3PGA = 0.15, PGAM_c_Km2PGA = 0.16
6. PyrT_c: Pyr_c => Pyr_e
   modifier: Pyr_c
   rate = v1sub(PyrT_c_Vmax, Pyr_c, PyrT_c_KmPyr)
   with PyrT_c_Vmax = 230, PyrT_c_KmPyr = 1.96
7. G6PDH_c: Glc6P_c + NADP_c <=> NADPH_c + _6PGL_c
   modifiers: Glc6P_c, NADP_c, _6PGL_c, NADPH_c
   rate = v2sub2prod(G6PDH_c_Vmax, G6PDH_c_Keq, Glc6P_c, G6PDH_c_KmGlc6P, NADP_c, G6PDH_c_KmNADP, _6PGL_c, G6PDH_c_Km6PGL, NADPH_c, G6PDH_c_KmNADPH)
   with G6PDH_c_Vmax = 8.4, G6PDH_c_Keq = 5.02, G6PDH_c_KmGlc6P = 0.058, G6PDH_c_KmNADP = 0.0094, G6PDH_c_Km6PGL = 0.04, G6PDH_c_KmNADPH = 0.0001
8. ENO_c: _2PGA_c <=> PEP_c
   modifiers: _2PGA_c, PEP_c
   rate = v1sub1prod(ENO_c_Vmax, ENO_c_Keq, _2PGA_c, ENO_c_Km2PGA, PEP_c, ENO_c_KmPEP)
   with ENO_c_Vmax = 598, ENO_c_Keq = 4.17, ENO_c_Km2PGA = 0.054, ENO_c_KmPEP = 0.24
9. HXK_g: ATP_g + Glc_g <=> Glc6P_g + ADP_g
   modifiers: Glc_g, ATP_g, Glc6P_g, ADP_g
   rate = v2sub2prod(HXK_g_Vmax, HXK_g_Keq, Glc_g, HXK_g_KmGlc, ATP_g, HXK_g_KmATP, Glc6P_g, HXK_g_KmGlc6P, ADP_g, HXK_g_KmADP)
   with HXK_g_Vmax = 1774.68, HXK_g_Keq = 759, HXK_g_KmGlc = 0.1, HXK_g_KmATP = 0.116, HXK_g_KmGlc6P = 2.7, HXK_g_KmADP = 0.126
10. RK_g: ADP_g + Rib5P_g <=> ATP_g + Rib_g
   modifiers: Rib5P_g, ADP_g, Rib_g, ATP_g
   rate = v2sub2prod(RK_g_Vmax, RK_g_Keq, Rib5P_g, RK_g_KmRib5P, ADP_g, RK_g_KmADP, Rib_g, RK_g_KmRib, ATP_g, RK_g_KmATP)
   with RK_g_Vmax = 10, RK_g_Keq = 0.0036, RK_g_KmRib5P = 0.39, RK_g_KmADP = 0.25, RK_g_KmRib = 0.51, RK_g_KmATP = 0.24
11. _3PGAT_g: _3PGA_g <=> _3PGA_c
   modifiers: _3PGA_g, _3PGA_c
   rate = mass_action_rev(_3PGAT_g_k, _3PGA_g, _3PGAT_g_k, _3PGA_c)
   with _3PGAT_g_k = 250
12. NADPHu_c: NADPH_c => NADP_c
   modifier: NADPH_c
   rate = mass_action_irrev(NADPHu_c_k, NADPH_c)
   with NADPHu_c_k = 2
13. HXK_c: Glc_c + ATP_c <=> Glc6P_c + ADP_c
   modifiers: Glc_c, ATP_c, Glc6P_c, ADP_c
   rate = v2sub2prod(HXK_c_Vmax, HXK_c_Keq, Glc_c, HXK_c_KmGlc, ATP_c, HXK_c_KmATP, Glc6P_c, HXK_c_KmGlc6P, ADP_c, HXK_c_KmADP)
   with HXK_c_Vmax = 154.32, HXK_c_Keq = 759, HXK_c_KmGlc = 0.1, HXK_c_KmATP = 0.116, HXK_c_KmGlc6P = 2.7, HXK_c_KmADP = 0.126
14. NADPHu_g: NADPH_g => NADP_g
   modifier: NADPH_g
   rate = mass_action_irrev(NADPHu_g_k, NADPH_g)
   with NADPHu_g_k = 2
15. AK_c: 2 ADP_c <=> AMP_c + ATP_c
   modifiers: ADP_c, AMP_c, ATP_c
   rate = vAK(ADP_c, AMP_c, ATP_c, AK_c_k1, AK_c_k2)
   with AK_c_k1 = 480, AK_c_k2 = 1000
16. G6PP_c: Glc6P_c <=> Glc_c
   modifiers: Glc6P_c, Glc_c
   rate = v1sub1prod(G6PP_c_Vmax, G6PP_c_Keq, Glc6P_c, G6PP_c_KmGlc6P, Glc_c, G6PP_c_KmGlc)
   with G6PP_c_Vmax = 28, G6PP_c_Keq = 263, G6PP_c_KmGlc6P = 5.6, G6PP_c_KmGlc = 5.6
17. _6PGDH_g: _6PG_g + NADP_g <=> Rul5P_g + CO2_g + NADPH_g
   modifiers: _6PG_g, NADP_g, Rul5P_g, NADPH_g
   rate = v2sub2prod(_6PGDH_g_Vmax, _6PGDH_g_Keq, _6PG_g, _6PGDH_g_Km6PG, NADP_g, _6PGDH_g_KmNADP, Rul5P_g, _6PGDH_g_KmRul5P, NADPH_g, _6PGDH_g_KmNADPH)
   with _6PGDH_g_Vmax = 10.6, _6PGDH_g_Keq = 47, _6PGDH_g_Km6PG = 0.0035, _6PGDH_g_KmNADP = 0.001, _6PGDH_g_KmRul5P = 0.03, _6PGDH_g_KmNADPH = 0.0006
18. PGI_g: Glc6P_g <=> Fru6P_g
   modifiers: _6PG_g (lowers the rate), Glc6P_g, Fru6P_g
   rate = PGI_g_Vmax * Glc6P_g * (1 - Fru6P_g / (PGI_g_Keq * Glc6P_g)) / (PGI_g_KmGlc6P * (1 + Glc6P_g / PGI_g_KmGlc6P + Fru6P_g / PGI_g_KmFru6P + _6PG_g / PGI_g_Ki6PG))
   with PGI_g_Vmax = 1305, PGI_g_KmGlc6P = 0.4, PGI_g_Keq = 0.457, PGI_g_KmFru6P = 0.12, PGI_g_Ki6PG = 0.14
19. AK_g: 2 ADP_g <=> AMP_g + ATP_g
   modifiers: ADP_g, AMP_g, ATP_g
   rate = vAK(ADP_g, AMP_g, ATP_g, AK_g_k1, AK_g_k2)
   with AK_g_k1 = 480, AK_g_k2 = 1000
20. TOX_c: TSH2_c => TS2_c
   modifier: TSH2_c
   rate = mass_action_irrev(TOX_c_k, TSH2_c)
   with TOX_c_k = 2
21. GDA_g: Gly3P_g + DHAP_c <=> Gly3P_c + DHAP_g
   modifiers: Gly3P_g, DHAP_c, Gly3P_c, DHAP_g
   rate = Gly3P_g * GDA_g_k * DHAP_c - Gly3P_c * GDA_g_k * DHAP_g
   with GDA_g_k = 600
22. PGL_c: _6PGL_c <=> _6PG_c
   modifiers: _6PGL_c, _6PG_c
   rate = PGL_c_k * cytosol * (_6PGL_c - _6PG_c / PGL_c_Keq) + v1sub1prod(PGL_c_Vmax, PGL_c_Keq, _6PGL_c, PGL_c_Km6PGL, _6PG_c, PGL_c_Km6PG)
   with PGL_c_Vmax = 28, PGL_c_Keq = 20000, PGL_c_Km6PGL = 0.05, PGL_c_Km6PG = 0.05, PGL_c_k = 0.055
23. _6PGDH_c: NADP_c + _6PG_c <=> CO2_c + NADPH_c + Rul5P_c
   modifiers: _6PG_c, NADP_c, Rul5P_c, NADPH_c
   rate = v2sub2prod(_6PGDH_c_Vmax, _6PGDH_c_Keq, _6PG_c, _6PGDH_c_Km6PG, NADP_c, _6PGDH_c_KmNADP, Rul5P_c, _6PGDH_c_KmRul5P, NADPH_c, _6PGDH_c_KmNADPH)
   with _6PGDH_c_Vmax = 10.6, _6PGDH_c_Keq = 47, _6PGDH_c_Km6PG = 0.0035, _6PGDH_c_KmNADP = 0.001, _6PGDH_c_KmRul5P = 0.03, _6PGDH_c_KmNADPH = 0.0006
24. PPI_c: Rul5P_c <=> Rib5P_c
   modifiers: Rul5P_c, Rib5P_c
   rate = v1sub1prod(PPI_c_Vmax, PPI_c_Keq, Rul5P_c, PPI_c_KmRul5P, Rib5P_c, PPI_c_KmRib5P)
   with PPI_c_Vmax = 72, PPI_c_Keq = 5.6, PPI_c_KmRul5P = 1.4, PPI_c_KmRib5P = 4
25. PPI_g: Rul5P_g <=> Rib5P_g
   modifiers: Rul5P_g, Rib5P_g
   rate = v1sub1prod(PPI_g_Vmax, PPI_g_Keq, Rul5P_g, PPI_g_KmRul5P, Rib5P_g, PPI_g_KmRib5P)
   with PPI_g_Vmax = 72, PPI_g_Keq = 5.6, PPI_g_KmRul5P = 1.4, PPI_g_KmRib5P = 4
26. GlcT_g: Glc_c <=> Glc_g
   modifiers: Glc_c, Glc_g
   rate = mass_action_rev(GlcT_g_k1, Glc_c, GlcT_g_k2, Glc_g)
   with GlcT_g_k1 = 250000, GlcT_g_k2 = 250000
27. GlcT_c: Glc_e <=> Glc_c
   modifiers: Glc_e, Glc_c
   rate = GlcT_c_Vmax * (Glc_e - Glc_c) / (GlcT_c_KmGlc + Glc_e + Glc_c + GlcT_c_alpha * Glc_e * Glc_c / GlcT_c_KmGlc)
   with GlcT_c_Vmax = 111.7, GlcT_c_KmGlc = 1, GlcT_c_alpha = 0.75
28. PGL_g: _6PGL_g <=> _6PG_g
   modifiers: _6PGL_g, _6PG_g
   rate = glycosome * PGL_g_k * (_6PGL_g - _6PG_g / PGL_g_Keq) + v1sub1prod(PGL_g_Vmax, PGL_g_Keq, _6PGL_g, PGL_g_Km6PGL, _6PG_g, PGL_g_Km6PG)
   with PGL_g_Vmax = 5, PGL_g_Keq = 20000, PGL_g_Km6PGL = 0.05, PGL_g_Km6PG = 0.05, PGL_g_k = 0.055
29. TR_c: TS2_c + NADPH_c <=> NADP_c + TSH2_c
   modifiers: TS2_c, NADPH_c, TSH2_c, NADP_c
   rate = v2sub2prod(TR_c_Vmax, TR_c_Keq, TS2_c, TR_c_KmTS2, NADPH_c, TR_c_KmNADPH, TSH2_c, TR_c_KmTSH2, NADP_c, TR_c_KmNADP)
   with TR_c_Vmax = 252, TR_c_Keq = 434, TR_c_KmTS2 = 0.0069, TR_c_KmNADPH = 0.00077, TR_c_KmTSH2 = 0.0018, TR_c_KmNADP = 0.081
30. PGK_g: _13BPGA_g + ADP_g <=> _3PGA_g + ATP_g
   modifiers: _13BPGA_g, ADP_g, _3PGA_g, ATP_g
   rate = v2sub2prod(PGK_g_Vmax, PGK_g_Keq, _13BPGA_g, PGK_g_Km13BPGA, ADP_g, PGK_g_KmADP, _3PGA_g, PGK_g_Km3PGA, ATP_g, PGK_g_KmATP)
   with PGK_g_Vmax = 2862, PGK_g_Keq = 3377, PGK_g_Km13BPGA = 0.003, PGK_g_KmADP = 0.1, PGK_g_Km3PGA = 1.62, PGK_g_KmATP = 0.29
31. G3PDH_g: NADH_g + DHAP_g <=> Gly3P_g + NAD_g
   modifiers: DHAP_g, NADH_g, Gly3P_g, NAD_g
   rate = v2sub2prod(G3PDH_g_Vmax, G3PDH_g_Keq, DHAP_g, G3PDH_g_KmDHAP, NADH_g, G3PDH_g_KmNADH, Gly3P_g, G3PDH_g_KmGly3P, NAD_g, G3PDH_g_KmNAD)
   with G3PDH_g_Vmax = 465, G3PDH_g_Keq = 17085, G3PDH_g_KmDHAP = 0.1, G3PDH_g_KmNADH = 0.01, G3PDH_g_KmGly3P = 2, G3PDH_g_KmNAD = 0.4
32. ATPu_c: ATP_c => ADP_c
   modifiers: ATP_c, ADP_c
   rate = ATPu_c_k * ATP_c / ADP_c
   with ATPu_c_k = 50
33. GK_g: Gly3P_g + ADP_g <=> Gly_e + ATP_g
   modifiers: Gly3P_g, ADP_g, Gly_e, ATP_g
   rate = v2sub2prod(GK_g_Vmax, GK_g_Keq, Gly3P_g, GK_g_KmGly3P, ADP_g, GK_g_KmADP, Gly_e, GK_g_KmGly, ATP_g, GK_g_KmATP)
   with GK_g_Vmax = 200, GK_g_Keq = 0.000837, GK_g_KmGly3P = 3.83, GK_g_KmADP = 0.56, GK_g_KmGly = 0.44, GK_g_KmATP = 0.24
34. ALD_g: Fru16BP_g <=> GA3P_g + DHAP_g
   modifiers: ATP_g (lowers the rate), ADP_g (lowers the rate), AMP_g (lowers the rate), Fru16BP_g, GA3P_g, DHAP_g
   rate = ALD_g_Vmax * Fru16BP_g * (1 - GA3P_g * DHAP_g / (Fru16BP_g * ALD_g_Keq)) / (ALD_g_KmFru16BP * (1 + ATP_g / ALD_g_KiATP + ADP_g / ALD_g_KiADP + AMP_g / ALD_g_KiAMP) * (1 + GA3P_g / ALD_g_KmGA3P + DHAP_g / ALD_g_KmDHAP + Fru16BP_g / (ALD_g_KmFru16BP * (1 + ATP_g / ALD_g_KiATP + ADP_g / ALD_g_KiADP + AMP_g / ALD_g_KiAMP)) + GA3P_g * DHAP_g / (ALD_g_KmGA3P * ALD_g_KmDHAP) + Fru16BP_g * GA3P_g / (ALD_g_KmFru16BP * ALD_g_KiGA3P * (1 + ATP_g / ALD_g_KiATP + ADP_g / ALD_g_KiADP + AMP_g / ALD_g_KiAMP))))
   with ALD_g_Vmax = 560, ALD_g_KmFru16BP = 0.009, ALD_g_KiATP = 0.68, ALD_g_KiADP = 1.51, ALD_g_KiAMP = 3.65, ALD_g_Keq = 0.084, ALD_g_KmGA3P = 0.067, ALD_g_KmDHAP = 0.015, ALD_g_KiGA3P = 0.098
35. GAPDH_g: GA3P_g + NAD_g + Pi_g <=> NADH_g + _13BPGA_g
   modifiers: GA3P_g, NAD_g, _13BPGA_g, NADH_g
   rate = v2sub2prod(GAPDH_g_Vmax, GAPDH_g_Keq, GA3P_g, GAPDH_g_KmGA3P, NAD_g, GAPDH_g_KmNAD, _13BPGA_g, GAPDH_g_Km13BPGA, NADH_g, GAPDH_g_KmNADH)
   with GAPDH_g_Vmax = 720.9, GAPDH_g_Keq = 0.066, GAPDH_g_KmGA3P = 0.15, GAPDH_g_KmNAD = 0.45, GAPDH_g_Km13BPGA = 0.1, GAPDH_g_KmNADH = 0.02
36. GPO_c: Gly3P_c => DHAP_c
   modifier: Gly3P_c
   rate = v1sub(GPO_c_Vmax, Gly3P_c, GPO_c_KmGly3P)
   with GPO_c_Vmax = 368, GPO_c_KmGly3P = 1.7

Functions
- vAK(ADP, AMP, ATP, k1, k2) = k1 * ADP^2 - AMP * ATP * k2
- v2sub2prod(Vfmax, Keq, S1, Ks1, S2, Ks2, P1, Kp1, P2, Kp2) = Vfmax * S1 * S2 * (1 - P1 * P2 / (Keq * S1 * S2)) / (Ks1 * Ks2 * (1 + S1 / Ks1 + P1 / Kp1) * (1 + S2 / Ks2 + P2 / Kp2))
- v1sub(Vfmax, S, Ks) = Vfmax * S / (Ks * (1 + S / Ks))
- v2sub2prod_compinhib(Vfmax, Keq, S1, Ks1, S2, Ks2, P1, Kp1, P2, Kp2, I1, Ki1, I2, Ki2) = Vfmax * S1 * S2 * (1 - P1 * P2 / (Keq * S1 * S2)) / (Ks1 * Ks2 * (1 + S1 / Ks1 + P1 / Kp1) * (1 + S2 / Ks2 + P2 / Kp2 + I1 / Ki1 + I2 / Ki2))
- mass_action_rev(k1, S, k2, P) = k1 * S - k2 * P
- v1sub1prod(Vfmax, Keq, S, Ks, P, Kp) = Vfmax * S * (1 - P / (Keq * S)) / (Ks * (1 + S / Ks + P / Kp))
- mass_action_irrev(k, S) = k * S

This is Kerkhoven2013 - Glycolysis and Pentose Phosphate Pathway in T.brucei - MODEL C (with glucosomal ribokinase) (BioModels BIOMD0000000510).

Organism: Trypanosoma brucei
Publication: PMID 24339766
Annotated as: GO:0006098, GO:0006096

Kerkhoven2013 - Glycolysis and Pentose Phosphate Pathway in T.brucei -MODEL C (with glucosomal ribokinase)
There are six models (Model A, B, C, C-fruc, D, D-fruc) described in the paper. Model A ( BIOMD0000000513 ) is the model developed originally by Achar et al. (2012) ( BIOMD0000000428 ), which describes glycolysis in T.brucei. This glycolysis model is extended to include pentose phosphate pathway (PPP), which is Model B (( BIOMD0000000514 ). Model B is further extended to include glycosomal ribokinase, leading to Model C ( BIOMD0000000510 ). Model D ( BIOMD0000000511 ) is again an extension of Model B, which includes an ATP:ADP antiporter. Model C-fruc ( BIOMD0000000515 ) and Model D-fruc ( BIOMD0000000516 ) are extensions of Model C and D, respectively, which includes fructose transporter and its subsequent utilizing reactions. This model correspond to Model C of the paper.
This model is described in the article:
Handling uncertainty in dynamic models: the pentose phosphate pathway in Trypanosoma brucei.
Kerkhoven EJ, Achcar F, Alibu VP, Burchmore RJ, Gilbert IH, Trybiło M, Driessen NN, Gilbert D, Breitling R, Bakker BM, Barrett MP.
PLoS Comput Biol. 2013 Dec;9(12):e1003371.
Abstract:
Dynamic models of metabolism can be useful in identifying potential drug targets, especially in unicellular organisms. A model of glycolysis in the causative agent of human African trypanosomiasis, Trypanosoma brucei, has already shown the utility of this approach. Here we add the pentose phosphate pathway (PPP) of T. brucei to the glycolytic model. The PPP is localized to both the cytosol and the glycosome and adding it to the glycolytic model without further adjustments leads to a draining of the essential bound-phosphate moiety within the glycosome. This phosphate "leak" must be resolved for the model to be a reasonable representation of parasite physiology. Two main types of theoretical solution to the problem could be identified: (i) including additional enzymatic reactions in the glycosome, or (ii) adding a mechanism to transfer bound phosphates between cytosol and glycosome. One example of the first type of solution would be the presence of a glycosomal ribokinase to regenerate ATP from ribose 5-phosphate and ADP. Experimental characterization of ribokinase in T. brucei showed that very low enzyme levels are sufficient for parasite survival, indicating that other mechanisms are required in controlling the phosphate leak. Examples of the second type would involve the presence of an ATP:ADP exchanger or recently described permeability pores in the glycosomal membrane, although the current absence of identified genes encoding such molecules impedes experimental testing by genetic manipulation. Confronted with this uncertainty, we present a modeling strategy that identifies robust predictions in the context of incomplete system characterization. We illustrate this strategy by exploring the mechanism underlying the essential function of one of the PPP enzymes, and validate it by confirming the model predictions experimentally.